Enzyme: PRKACG
Organism: Homo sapiens
Modification: phosphorylation
Protein name: cAMP-dependent protein kinase catalytic subunit gamma

Substrates and sites (the sources may list a subunit or partner of the modifying enzyme):
1. BAD: Ser75 [SIGNOR; PMID 10230396, 10949026]; Ser99 [SIGNOR; PMID 10949026]; Ser118 [SIGNOR; PMID 10230396, 10949026]
2. MYBPC3: Ser275 [SIGNOR; PMID 20151718]; Ser284 [SIGNOR; PMID 20151718]; Ser304 [SIGNOR; PMID 20151718]; Ser311 [SIGNOR; PMID 20151718]
3. MYLK: Ser815 [KEA; PMID 7711037]
4. NOS3: Ser1177 [SIGNOR; PMID 11729179]
5. TENT2: Ser116 [SIGNOR; PMID 31057087]